Role and mechanism of action of LAPTM4B in EGFR-mediated autophagy
Role and mechanism of action of LAPTM4B in EGFR-mediated autophagy. Xiaokun Ji, et al. Oncol Lett. 2022 Apr;23(4):109. PMC8848207, F1

The EGFR signaling pathway is involved in autophagy. P, phosphorylation; ↑, increase; ↓, decrease.

Candidate Homo sapiens genes, from OCR of the figure and alias matching: TSC1, UVRAG, EGFR, ATG7, ATG5, STAT3, EIF2A
